Curated chemical-gene interactions, Comparative Toxicogenomics Database (part 32 of 37)
Organism: Homo sapiens

- [NOG protein co-treated with the compound co-treated with dorsomorphin co-treated with 4-(5-benzo(1,3)dioxol-5-yl-4-pyridin-2-yl-1H-imidazol-2-yl)benzamide] results in increased expression of SETD7 mRNA (PMID 27188386)
- [NOG protein co-treated with the compound co-treated with dorsomorphin co-treated with 4-(5-benzo(1,3)dioxol-5-yl-4-pyridin-2-yl-1H-imidazol-2-yl)benzamide] results in increased expression of SETD9 mRNA (PMID 27188386)
- [NOG protein co-treated with the compound co-treated with dorsomorphin co-treated with 4-(5-benzo(1,3)dioxol-5-yl-4-pyridin-2-yl-1H-imidazol-2-yl)benzamide] results in increased expression of SEZ6 mRNA (PMID 27188386)
- [NOG protein co-treated with the compound co-treated with dorsomorphin co-treated with 4-(5-benzo(1,3)dioxol-5-yl-4-pyridin-2-yl-1H-imidazol-2-yl)benzamide] results in increased expression of SF3B6 mRNA (PMID 27188386)
- [NOG protein co-treated with the compound co-treated with dorsomorphin co-treated with 4-(5-benzo(1,3)dioxol-5-yl-4-pyridin-2-yl-1H-imidazol-2-yl)benzamide] results in increased expression of SFMBT2 mRNA (PMID 27188386)
- [NOG protein co-treated with the compound co-treated with dorsomorphin co-treated with 4-(5-benzo(1,3)dioxol-5-yl-4-pyridin-2-yl-1H-imidazol-2-yl)benzamide] results in increased expression of SFN mRNA (PMID 27188386)
- [NOG protein co-treated with the compound co-treated with dorsomorphin co-treated with 4-(5-benzo(1,3)dioxol-5-yl-4-pyridin-2-yl-1H-imidazol-2-yl)benzamide] results in increased expression of SFRP4 mRNA (PMID 27188386)
- [NOG protein co-treated with the compound co-treated with dorsomorphin co-treated with 4-(5-benzo(1,3)dioxol-5-yl-4-pyridin-2-yl-1H-imidazol-2-yl)benzamide] results in increased expression of SFXN2 mRNA (PMID 27188386)
- [NOG protein co-treated with the compound co-treated with dorsomorphin co-treated with 4-(5-benzo(1,3)dioxol-5-yl-4-pyridin-2-yl-1H-imidazol-2-yl)benzamide] results in increased expression of SFXN3 mRNA (PMID 27188386)
- [NOG protein co-treated with the compound co-treated with dorsomorphin co-treated with 4-(5-benzo(1,3)dioxol-5-yl-4-pyridin-2-yl-1H-imidazol-2-yl)benzamide] results in increased expression of SGCG mRNA (PMID 27188386)
- [NOG protein co-treated with the compound co-treated with dorsomorphin co-treated with 4-(5-benzo(1,3)dioxol-5-yl-4-pyridin-2-yl-1H-imidazol-2-yl)benzamide] results in increased expression of SGK1 mRNA (PMID 27188386)
- [NOG protein co-treated with the compound co-treated with dorsomorphin co-treated with 4-(5-benzo(1,3)dioxol-5-yl-4-pyridin-2-yl-1H-imidazol-2-yl)benzamide] results in increased expression of SGK3 mRNA (PMID 27188386)
- [NOG protein co-treated with the compound co-treated with dorsomorphin co-treated with 4-(5-benzo(1,3)dioxol-5-yl-4-pyridin-2-yl-1H-imidazol-2-yl)benzamide] results in increased expression of SGMS1 mRNA (PMID 27188386)
- [NOG protein co-treated with the compound co-treated with dorsomorphin co-treated with 4-(5-benzo(1,3)dioxol-5-yl-4-pyridin-2-yl-1H-imidazol-2-yl)benzamide] results in increased expression of SGMS2 mRNA (PMID 27188386)
- [NOG protein co-treated with the compound co-treated with dorsomorphin co-treated with 4-(5-benzo(1,3)dioxol-5-yl-4-pyridin-2-yl-1H-imidazol-2-yl)benzamide] results in increased expression of SGPP1 mRNA (PMID 27188386)
- [NOG protein co-treated with the compound co-treated with dorsomorphin co-treated with 4-(5-benzo(1,3)dioxol-5-yl-4-pyridin-2-yl-1H-imidazol-2-yl)benzamide] results in increased expression of SGPP2 mRNA (PMID 27188386)
- [NOG protein co-treated with the compound co-treated with dorsomorphin co-treated with 4-(5-benzo(1,3)dioxol-5-yl-4-pyridin-2-yl-1H-imidazol-2-yl)benzamide] results in increased expression of SH2B3 mRNA (PMID 27188386)
- [NOG protein co-treated with the compound co-treated with dorsomorphin co-treated with 4-(5-benzo(1,3)dioxol-5-yl-4-pyridin-2-yl-1H-imidazol-2-yl)benzamide] results in increased expression of SH2D3A mRNA (PMID 27188386)
- [NOG protein co-treated with the compound co-treated with dorsomorphin co-treated with 4-(5-benzo(1,3)dioxol-5-yl-4-pyridin-2-yl-1H-imidazol-2-yl)benzamide] results in increased expression of SH2D4A mRNA (PMID 27188386)
- [NOG protein co-treated with the compound co-treated with dorsomorphin co-treated with 4-(5-benzo(1,3)dioxol-5-yl-4-pyridin-2-yl-1H-imidazol-2-yl)benzamide] results in increased expression of SH3BGR mRNA (PMID 27188386)
- [NOG protein co-treated with the compound co-treated with dorsomorphin co-treated with 4-(5-benzo(1,3)dioxol-5-yl-4-pyridin-2-yl-1H-imidazol-2-yl)benzamide] results in increased expression of SH3GL3 mRNA (PMID 27188386)
- [NOG protein co-treated with the compound co-treated with dorsomorphin co-treated with 4-(5-benzo(1,3)dioxol-5-yl-4-pyridin-2-yl-1H-imidazol-2-yl)benzamide] results in increased expression of SH3GLB2 mRNA (PMID 27188386)
- [NOG protein co-treated with the compound co-treated with dorsomorphin co-treated with 4-(5-benzo(1,3)dioxol-5-yl-4-pyridin-2-yl-1H-imidazol-2-yl)benzamide] results in increased expression of SH3KBP1 mRNA (PMID 27188386)
- [NOG protein co-treated with the compound co-treated with dorsomorphin co-treated with 4-(5-benzo(1,3)dioxol-5-yl-4-pyridin-2-yl-1H-imidazol-2-yl)benzamide] results in increased expression of SH3PXD2A mRNA (PMID 27188386)
- [NOG protein co-treated with the compound co-treated with dorsomorphin co-treated with 4-(5-benzo(1,3)dioxol-5-yl-4-pyridin-2-yl-1H-imidazol-2-yl)benzamide] results in increased expression of SH3YL1 mRNA (PMID 27188386)
- [NOG protein co-treated with the compound co-treated with dorsomorphin co-treated with 4-(5-benzo(1,3)dioxol-5-yl-4-pyridin-2-yl-1H-imidazol-2-yl)benzamide] results in increased expression of SHANK2 mRNA (PMID 27188386)
- [NOG protein co-treated with the compound co-treated with dorsomorphin co-treated with 4-(5-benzo(1,3)dioxol-5-yl-4-pyridin-2-yl-1H-imidazol-2-yl)benzamide] results in increased expression of SHQ1 mRNA (PMID 27188386)
- [NOG protein co-treated with the compound co-treated with dorsomorphin co-treated with 4-(5-benzo(1,3)dioxol-5-yl-4-pyridin-2-yl-1H-imidazol-2-yl)benzamide] results in increased expression of SHTN1 mRNA (PMID 27188386)
- [NOG protein co-treated with the compound co-treated with dorsomorphin co-treated with 4-(5-benzo(1,3)dioxol-5-yl-4-pyridin-2-yl-1H-imidazol-2-yl)benzamide] results in increased expression of SIAH2 mRNA (PMID 27188386)
- [NOG protein co-treated with the compound co-treated with dorsomorphin co-treated with 4-(5-benzo(1,3)dioxol-5-yl-4-pyridin-2-yl-1H-imidazol-2-yl)benzamide] results in increased expression of SIK1 mRNA (PMID 27188386)
- [NOG protein co-treated with the compound co-treated with dorsomorphin co-treated with 4-(5-benzo(1,3)dioxol-5-yl-4-pyridin-2-yl-1H-imidazol-2-yl)benzamide] results in increased expression of SIX1 mRNA (PMID 27188386)
- [NOG protein co-treated with the compound co-treated with dorsomorphin co-treated with 4-(5-benzo(1,3)dioxol-5-yl-4-pyridin-2-yl-1H-imidazol-2-yl)benzamide] results in increased expression of SKAP2 mRNA (PMID 27188386)
- [NOG protein co-treated with the compound co-treated with dorsomorphin co-treated with 4-(5-benzo(1,3)dioxol-5-yl-4-pyridin-2-yl-1H-imidazol-2-yl)benzamide] results in increased expression of SLC10A4 mRNA (PMID 27188386)
- [NOG protein co-treated with the compound co-treated with dorsomorphin co-treated with 4-(5-benzo(1,3)dioxol-5-yl-4-pyridin-2-yl-1H-imidazol-2-yl)benzamide] results in increased expression of SLC10A7 mRNA (PMID 27188386)
- [NOG protein co-treated with the compound co-treated with dorsomorphin co-treated with 4-(5-benzo(1,3)dioxol-5-yl-4-pyridin-2-yl-1H-imidazol-2-yl)benzamide] results in increased expression of SLC12A2-DT mRNA (PMID 27188386)
- [NOG protein co-treated with the compound co-treated with dorsomorphin co-treated with 4-(5-benzo(1,3)dioxol-5-yl-4-pyridin-2-yl-1H-imidazol-2-yl)benzamide] results in increased expression of SLC12A2 mRNA (PMID 27188386)
- [NOG protein co-treated with the compound co-treated with dorsomorphin co-treated with 4-(5-benzo(1,3)dioxol-5-yl-4-pyridin-2-yl-1H-imidazol-2-yl)benzamide] results in increased expression of SLC13A4 mRNA (PMID 27188386)
- [NOG protein co-treated with the compound co-treated with dorsomorphin co-treated with 4-(5-benzo(1,3)dioxol-5-yl-4-pyridin-2-yl-1H-imidazol-2-yl)benzamide] results in increased expression of SLC16A10 mRNA (PMID 27188386)
- [NOG protein co-treated with the compound co-treated with dorsomorphin co-treated with 4-(5-benzo(1,3)dioxol-5-yl-4-pyridin-2-yl-1H-imidazol-2-yl)benzamide] results in increased expression of SLC16A1 mRNA (PMID 27188386)
- [NOG protein co-treated with the compound co-treated with dorsomorphin co-treated with 4-(5-benzo(1,3)dioxol-5-yl-4-pyridin-2-yl-1H-imidazol-2-yl)benzamide] results in increased expression of SLC16A3 mRNA (PMID 27188386)
- [NOG protein co-treated with the compound co-treated with dorsomorphin co-treated with 4-(5-benzo(1,3)dioxol-5-yl-4-pyridin-2-yl-1H-imidazol-2-yl)benzamide] results in increased expression of SLC16A4 mRNA (PMID 27188386)
- [NOG protein co-treated with the compound co-treated with dorsomorphin co-treated with 4-(5-benzo(1,3)dioxol-5-yl-4-pyridin-2-yl-1H-imidazol-2-yl)benzamide] results in increased expression of SLC16A6 mRNA (PMID 27188386)
- [NOG protein co-treated with the compound co-treated with dorsomorphin co-treated with 4-(5-benzo(1,3)dioxol-5-yl-4-pyridin-2-yl-1H-imidazol-2-yl)benzamide] results in increased expression of SLC16A7 mRNA (PMID 27188386)
- [NOG protein co-treated with the compound co-treated with dorsomorphin co-treated with 4-(5-benzo(1,3)dioxol-5-yl-4-pyridin-2-yl-1H-imidazol-2-yl)benzamide] results in increased expression of SLC17A5 mRNA (PMID 27188386)
- [NOG protein co-treated with the compound co-treated with dorsomorphin co-treated with 4-(5-benzo(1,3)dioxol-5-yl-4-pyridin-2-yl-1H-imidazol-2-yl)benzamide] results in increased expression of SLC18A2 mRNA (PMID 27188386)
- [NOG protein co-treated with the compound co-treated with dorsomorphin co-treated with 4-(5-benzo(1,3)dioxol-5-yl-4-pyridin-2-yl-1H-imidazol-2-yl)benzamide] results in increased expression of SLC18B1 mRNA (PMID 27188386)
- [NOG protein co-treated with the compound co-treated with dorsomorphin co-treated with 4-(5-benzo(1,3)dioxol-5-yl-4-pyridin-2-yl-1H-imidazol-2-yl)benzamide] results in increased expression of SLC19A3 mRNA (PMID 27188386)
- [NOG protein co-treated with the compound co-treated with dorsomorphin co-treated with 4-(5-benzo(1,3)dioxol-5-yl-4-pyridin-2-yl-1H-imidazol-2-yl)benzamide] results in increased expression of SLC1A1 mRNA (PMID 27188386)
- [NOG protein co-treated with the compound co-treated with dorsomorphin co-treated with 4-(5-benzo(1,3)dioxol-5-yl-4-pyridin-2-yl-1H-imidazol-2-yl)benzamide] results in increased expression of SLC1A3 mRNA (PMID 27188386)
- [NOG protein co-treated with the compound co-treated with dorsomorphin co-treated with 4-(5-benzo(1,3)dioxol-5-yl-4-pyridin-2-yl-1H-imidazol-2-yl)benzamide] results in increased expression of SLC1A4 mRNA (PMID 27188386)
- [NOG protein co-treated with the compound co-treated with dorsomorphin co-treated with 4-(5-benzo(1,3)dioxol-5-yl-4-pyridin-2-yl-1H-imidazol-2-yl)benzamide] results in increased expression of SLC22A15 mRNA (PMID 27188386)
- [NOG protein co-treated with the compound co-treated with dorsomorphin co-treated with 4-(5-benzo(1,3)dioxol-5-yl-4-pyridin-2-yl-1H-imidazol-2-yl)benzamide] results in increased expression of SLC24A3 mRNA (PMID 27188386)
- [NOG protein co-treated with the compound co-treated with dorsomorphin co-treated with 4-(5-benzo(1,3)dioxol-5-yl-4-pyridin-2-yl-1H-imidazol-2-yl)benzamide] results in increased expression of SLC25A10 mRNA (PMID 27188386)
- [NOG protein co-treated with the compound co-treated with dorsomorphin co-treated with 4-(5-benzo(1,3)dioxol-5-yl-4-pyridin-2-yl-1H-imidazol-2-yl)benzamide] results in increased expression of SLC25A12 mRNA (PMID 27188386)
- [NOG protein co-treated with the compound co-treated with dorsomorphin co-treated with 4-(5-benzo(1,3)dioxol-5-yl-4-pyridin-2-yl-1H-imidazol-2-yl)benzamide] results in increased expression of SLC25A20 mRNA (PMID 27188386)
- [NOG protein co-treated with the compound co-treated with dorsomorphin co-treated with 4-(5-benzo(1,3)dioxol-5-yl-4-pyridin-2-yl-1H-imidazol-2-yl)benzamide] results in increased expression of SLC25A30 mRNA (PMID 27188386)
- [NOG protein co-treated with the compound co-treated with dorsomorphin co-treated with 4-(5-benzo(1,3)dioxol-5-yl-4-pyridin-2-yl-1H-imidazol-2-yl)benzamide] results in increased expression of SLC25A51 mRNA (PMID 27188386)
- [NOG protein co-treated with the compound co-treated with dorsomorphin co-treated with 4-(5-benzo(1,3)dioxol-5-yl-4-pyridin-2-yl-1H-imidazol-2-yl)benzamide] results in increased expression of SLC27A4 mRNA (PMID 27188386)
- [NOG protein co-treated with the compound co-treated with dorsomorphin co-treated with 4-(5-benzo(1,3)dioxol-5-yl-4-pyridin-2-yl-1H-imidazol-2-yl)benzamide] results in increased expression of SLC27A6 mRNA (PMID 27188386)
- [NOG protein co-treated with the compound co-treated with dorsomorphin co-treated with 4-(5-benzo(1,3)dioxol-5-yl-4-pyridin-2-yl-1H-imidazol-2-yl)benzamide] results in increased expression of SLC2A13 mRNA (PMID 27188386)
- [NOG protein co-treated with the compound co-treated with dorsomorphin co-treated with 4-(5-benzo(1,3)dioxol-5-yl-4-pyridin-2-yl-1H-imidazol-2-yl)benzamide] results in increased expression of SLC2A3 mRNA (PMID 27188386)
- [NOG protein co-treated with the compound co-treated with dorsomorphin co-treated with 4-(5-benzo(1,3)dioxol-5-yl-4-pyridin-2-yl-1H-imidazol-2-yl)benzamide] results in increased expression of SLC30A1 mRNA (PMID 27188386)
- [NOG protein co-treated with the compound co-treated with dorsomorphin co-treated with 4-(5-benzo(1,3)dioxol-5-yl-4-pyridin-2-yl-1H-imidazol-2-yl)benzamide] results in increased expression of SLC30A4 mRNA (PMID 27188386)
- [NOG protein co-treated with the compound co-treated with dorsomorphin co-treated with 4-(5-benzo(1,3)dioxol-5-yl-4-pyridin-2-yl-1H-imidazol-2-yl)benzamide] results in increased expression of SLC31A2 mRNA (PMID 27188386)
- [NOG protein co-treated with the compound co-treated with dorsomorphin co-treated with 4-(5-benzo(1,3)dioxol-5-yl-4-pyridin-2-yl-1H-imidazol-2-yl)benzamide] results in increased expression of SLC33A2 mRNA (PMID 27188386)
- [NOG protein co-treated with the compound co-treated with dorsomorphin co-treated with 4-(5-benzo(1,3)dioxol-5-yl-4-pyridin-2-yl-1H-imidazol-2-yl)benzamide] results in increased expression of SLC35B3 mRNA (PMID 27188386)
- [NOG protein co-treated with the compound co-treated with dorsomorphin co-treated with 4-(5-benzo(1,3)dioxol-5-yl-4-pyridin-2-yl-1H-imidazol-2-yl)benzamide] results in increased expression of SLC35D3 mRNA (PMID 27188386)
- [NOG protein co-treated with the compound co-treated with dorsomorphin co-treated with 4-(5-benzo(1,3)dioxol-5-yl-4-pyridin-2-yl-1H-imidazol-2-yl)benzamide] results in increased expression of SLC35F2 mRNA (PMID 27188386)
- [NOG protein co-treated with the compound co-treated with dorsomorphin co-treated with 4-(5-benzo(1,3)dioxol-5-yl-4-pyridin-2-yl-1H-imidazol-2-yl)benzamide] results in increased expression of SLC35F6 mRNA (PMID 27188386)
- [NOG protein co-treated with the compound co-treated with dorsomorphin co-treated with 4-(5-benzo(1,3)dioxol-5-yl-4-pyridin-2-yl-1H-imidazol-2-yl)benzamide] results in increased expression of SLC35G2 mRNA (PMID 27188386)
- [NOG protein co-treated with the compound co-treated with dorsomorphin co-treated with 4-(5-benzo(1,3)dioxol-5-yl-4-pyridin-2-yl-1H-imidazol-2-yl)benzamide] results in increased expression of SLC38A10 mRNA (PMID 27188386)
- [NOG protein co-treated with the compound co-treated with dorsomorphin co-treated with 4-(5-benzo(1,3)dioxol-5-yl-4-pyridin-2-yl-1H-imidazol-2-yl)benzamide] results in increased expression of SLC38A6 mRNA (PMID 27188386)
- [NOG protein co-treated with the compound co-treated with dorsomorphin co-treated with 4-(5-benzo(1,3)dioxol-5-yl-4-pyridin-2-yl-1H-imidazol-2-yl)benzamide] results in increased expression of SLC39A11 mRNA (PMID 27188386)
- [NOG protein co-treated with the compound co-treated with dorsomorphin co-treated with 4-(5-benzo(1,3)dioxol-5-yl-4-pyridin-2-yl-1H-imidazol-2-yl)benzamide] results in increased expression of SLC39A14 mRNA (PMID 27188386)
- [NOG protein co-treated with the compound co-treated with dorsomorphin co-treated with 4-(5-benzo(1,3)dioxol-5-yl-4-pyridin-2-yl-1H-imidazol-2-yl)benzamide] results in increased expression of SLC39A8 mRNA (PMID 27188386)
- [NOG protein co-treated with the compound co-treated with dorsomorphin co-treated with 4-(5-benzo(1,3)dioxol-5-yl-4-pyridin-2-yl-1H-imidazol-2-yl)benzamide] results in increased expression of SLC40A1 mRNA (PMID 27188386)
- [NOG protein co-treated with the compound co-treated with dorsomorphin co-treated with 4-(5-benzo(1,3)dioxol-5-yl-4-pyridin-2-yl-1H-imidazol-2-yl)benzamide] results in increased expression of SLC43A1 mRNA (PMID 27188386)
- [NOG protein co-treated with the compound co-treated with dorsomorphin co-treated with 4-(5-benzo(1,3)dioxol-5-yl-4-pyridin-2-yl-1H-imidazol-2-yl)benzamide] results in increased expression of SLC44A1 mRNA (PMID 27188386)
- [NOG protein co-treated with the compound co-treated with dorsomorphin co-treated with 4-(5-benzo(1,3)dioxol-5-yl-4-pyridin-2-yl-1H-imidazol-2-yl)benzamide] results in increased expression of SLC44A3 mRNA (PMID 27188386)
- [NOG protein co-treated with the compound co-treated with dorsomorphin co-treated with 4-(5-benzo(1,3)dioxol-5-yl-4-pyridin-2-yl-1H-imidazol-2-yl)benzamide] results in increased expression of SLC46A1 mRNA (PMID 27188386)
- [NOG protein co-treated with the compound co-treated with dorsomorphin co-treated with 4-(5-benzo(1,3)dioxol-5-yl-4-pyridin-2-yl-1H-imidazol-2-yl)benzamide] results in increased expression of SLC46A3 mRNA (PMID 27188386)
- [NOG protein co-treated with the compound co-treated with dorsomorphin co-treated with 4-(5-benzo(1,3)dioxol-5-yl-4-pyridin-2-yl-1H-imidazol-2-yl)benzamide] results in increased expression of SLC47A1 mRNA (PMID 27188386)
- [NOG protein co-treated with the compound co-treated with dorsomorphin co-treated with 4-(5-benzo(1,3)dioxol-5-yl-4-pyridin-2-yl-1H-imidazol-2-yl)benzamide] results in increased expression of SLC49A4 mRNA (PMID 27188386)
- [NOG protein co-treated with the compound co-treated with dorsomorphin co-treated with 4-(5-benzo(1,3)dioxol-5-yl-4-pyridin-2-yl-1H-imidazol-2-yl)benzamide] results in increased expression of SLC4A11 mRNA (PMID 27188386)
- [NOG protein co-treated with the compound co-treated with dorsomorphin co-treated with 4-(5-benzo(1,3)dioxol-5-yl-4-pyridin-2-yl-1H-imidazol-2-yl)benzamide] results in increased expression of SLC4A8 mRNA (PMID 27188386)
- [NOG protein co-treated with the compound co-treated with dorsomorphin co-treated with 4-(5-benzo(1,3)dioxol-5-yl-4-pyridin-2-yl-1H-imidazol-2-yl)benzamide] results in increased expression of SLC52A3 mRNA (PMID 27188386)
- [NOG protein co-treated with the compound co-treated with dorsomorphin co-treated with 4-(5-benzo(1,3)dioxol-5-yl-4-pyridin-2-yl-1H-imidazol-2-yl)benzamide] results in increased expression of SLC5A12 mRNA (PMID 27188386)
- [NOG protein co-treated with the compound co-treated with dorsomorphin co-treated with 4-(5-benzo(1,3)dioxol-5-yl-4-pyridin-2-yl-1H-imidazol-2-yl)benzamide] results in increased expression of SLC66A1LP mRNA (PMID 27188386)
- [NOG protein co-treated with the compound co-treated with dorsomorphin co-treated with 4-(5-benzo(1,3)dioxol-5-yl-4-pyridin-2-yl-1H-imidazol-2-yl)benzamide] results in increased expression of SLC66A3 mRNA (PMID 27188386)
- [NOG protein co-treated with the compound co-treated with dorsomorphin co-treated with 4-(5-benzo(1,3)dioxol-5-yl-4-pyridin-2-yl-1H-imidazol-2-yl)benzamide] results in increased expression of SLC7A10 mRNA (PMID 27188386)
- [NOG protein co-treated with the compound co-treated with dorsomorphin co-treated with 4-(5-benzo(1,3)dioxol-5-yl-4-pyridin-2-yl-1H-imidazol-2-yl)benzamide] results in increased expression of SLC7A11 mRNA (PMID 27188386)
- [NOG protein co-treated with the compound co-treated with dorsomorphin co-treated with 4-(5-benzo(1,3)dioxol-5-yl-4-pyridin-2-yl-1H-imidazol-2-yl)benzamide] results in increased expression of SLC7A1 mRNA (PMID 27188386)
- [NOG protein co-treated with the compound co-treated with dorsomorphin co-treated with 4-(5-benzo(1,3)dioxol-5-yl-4-pyridin-2-yl-1H-imidazol-2-yl)benzamide] results in increased expression of SLC7A2 mRNA (PMID 27188386)
- [NOG protein co-treated with the compound co-treated with dorsomorphin co-treated with 4-(5-benzo(1,3)dioxol-5-yl-4-pyridin-2-yl-1H-imidazol-2-yl)benzamide] results in increased expression of SLC7A5 mRNA (PMID 27188386)
- [NOG protein co-treated with the compound co-treated with dorsomorphin co-treated with 4-(5-benzo(1,3)dioxol-5-yl-4-pyridin-2-yl-1H-imidazol-2-yl)benzamide] results in increased expression of SLC8A1 mRNA (PMID 27188386)
- [NOG protein co-treated with the compound co-treated with dorsomorphin co-treated with 4-(5-benzo(1,3)dioxol-5-yl-4-pyridin-2-yl-1H-imidazol-2-yl)benzamide] results in increased expression of SLC8A3 mRNA (PMID 27188386)
- [NOG protein co-treated with the compound co-treated with dorsomorphin co-treated with 4-(5-benzo(1,3)dioxol-5-yl-4-pyridin-2-yl-1H-imidazol-2-yl)benzamide] results in increased expression of SLCO1A2 mRNA (PMID 27188386)
- [NOG protein co-treated with the compound co-treated with dorsomorphin co-treated with 4-(5-benzo(1,3)dioxol-5-yl-4-pyridin-2-yl-1H-imidazol-2-yl)benzamide] results in increased expression of SLCO1B1 mRNA (PMID 27188386)
- [NOG protein co-treated with the compound co-treated with dorsomorphin co-treated with 4-(5-benzo(1,3)dioxol-5-yl-4-pyridin-2-yl-1H-imidazol-2-yl)benzamide] results in increased expression of SLCO4C1 mRNA (PMID 27188386)
- [NOG protein co-treated with the compound co-treated with dorsomorphin co-treated with 4-(5-benzo(1,3)dioxol-5-yl-4-pyridin-2-yl-1H-imidazol-2-yl)benzamide] results in increased expression of SLF2 mRNA (PMID 27188386)
- [NOG protein co-treated with the compound co-treated with dorsomorphin co-treated with 4-(5-benzo(1,3)dioxol-5-yl-4-pyridin-2-yl-1H-imidazol-2-yl)benzamide] results in increased expression of SLFN11 mRNA (PMID 27188386)
- [NOG protein co-treated with the compound co-treated with dorsomorphin co-treated with 4-(5-benzo(1,3)dioxol-5-yl-4-pyridin-2-yl-1H-imidazol-2-yl)benzamide] results in increased expression of SLFN12 mRNA (PMID 27188386)
- [NOG protein co-treated with the compound co-treated with dorsomorphin co-treated with 4-(5-benzo(1,3)dioxol-5-yl-4-pyridin-2-yl-1H-imidazol-2-yl)benzamide] results in increased expression of SLFN13 mRNA (PMID 27188386)
- [NOG protein co-treated with the compound co-treated with dorsomorphin co-treated with 4-(5-benzo(1,3)dioxol-5-yl-4-pyridin-2-yl-1H-imidazol-2-yl)benzamide] results in increased expression of SLFN5 mRNA (PMID 27188386)
- [NOG protein co-treated with the compound co-treated with dorsomorphin co-treated with 4-(5-benzo(1,3)dioxol-5-yl-4-pyridin-2-yl-1H-imidazol-2-yl)benzamide] results in increased expression of SLIT1 mRNA (PMID 27188386)
- [NOG protein co-treated with the compound co-treated with dorsomorphin co-treated with 4-(5-benzo(1,3)dioxol-5-yl-4-pyridin-2-yl-1H-imidazol-2-yl)benzamide] results in increased expression of SLIT2 mRNA (PMID 27188386)
- [NOG protein co-treated with the compound co-treated with dorsomorphin co-treated with 4-(5-benzo(1,3)dioxol-5-yl-4-pyridin-2-yl-1H-imidazol-2-yl)benzamide] results in increased expression of SLIT3 mRNA (PMID 27188386)
- [NOG protein co-treated with the compound co-treated with dorsomorphin co-treated with 4-(5-benzo(1,3)dioxol-5-yl-4-pyridin-2-yl-1H-imidazol-2-yl)benzamide] results in increased expression of SLITRK3 mRNA (PMID 27188386)
- [NOG protein co-treated with the compound co-treated with dorsomorphin co-treated with 4-(5-benzo(1,3)dioxol-5-yl-4-pyridin-2-yl-1H-imidazol-2-yl)benzamide] results in increased expression of SLITRK4 mRNA (PMID 27188386)
- [NOG protein co-treated with the compound co-treated with dorsomorphin co-treated with 4-(5-benzo(1,3)dioxol-5-yl-4-pyridin-2-yl-1H-imidazol-2-yl)benzamide] results in increased expression of SLITRK5 mRNA (PMID 27188386)
- [NOG protein co-treated with the compound co-treated with dorsomorphin co-treated with 4-(5-benzo(1,3)dioxol-5-yl-4-pyridin-2-yl-1H-imidazol-2-yl)benzamide] results in increased expression of SLITRK6 mRNA (PMID 27188386)
- [NOG protein co-treated with the compound co-treated with dorsomorphin co-treated with 4-(5-benzo(1,3)dioxol-5-yl-4-pyridin-2-yl-1H-imidazol-2-yl)benzamide] results in increased expression of SLN mRNA (PMID 27188386)
- [NOG protein co-treated with the compound co-treated with dorsomorphin co-treated with 4-(5-benzo(1,3)dioxol-5-yl-4-pyridin-2-yl-1H-imidazol-2-yl)benzamide] results in increased expression of SMAD7 mRNA (PMID 27188386)
- [NOG protein co-treated with the compound co-treated with dorsomorphin co-treated with 4-(5-benzo(1,3)dioxol-5-yl-4-pyridin-2-yl-1H-imidazol-2-yl)benzamide] results in increased expression of SMAGP mRNA (PMID 27188386)
- [NOG protein co-treated with the compound co-treated with dorsomorphin co-treated with 4-(5-benzo(1,3)dioxol-5-yl-4-pyridin-2-yl-1H-imidazol-2-yl)benzamide] results in increased expression of SMARCA2 mRNA (PMID 27188386)
- [NOG protein co-treated with the compound co-treated with dorsomorphin co-treated with 4-(5-benzo(1,3)dioxol-5-yl-4-pyridin-2-yl-1H-imidazol-2-yl)benzamide] results in increased expression of SMDT1 mRNA (PMID 27188386)
- [NOG protein co-treated with the compound co-treated with dorsomorphin co-treated with 4-(5-benzo(1,3)dioxol-5-yl-4-pyridin-2-yl-1H-imidazol-2-yl)benzamide] results in increased expression of SMKR1 mRNA (PMID 27188386)
- [NOG protein co-treated with the compound co-treated with dorsomorphin co-treated with 4-(5-benzo(1,3)dioxol-5-yl-4-pyridin-2-yl-1H-imidazol-2-yl)benzamide] results in increased expression of SMOC2 mRNA (PMID 27188386)
- [NOG protein co-treated with the compound co-treated with dorsomorphin co-treated with 4-(5-benzo(1,3)dioxol-5-yl-4-pyridin-2-yl-1H-imidazol-2-yl)benzamide] results in increased expression of SMPDL3A mRNA (PMID 27188386)
- [NOG protein co-treated with the compound co-treated with dorsomorphin co-treated with 4-(5-benzo(1,3)dioxol-5-yl-4-pyridin-2-yl-1H-imidazol-2-yl)benzamide] results in increased expression of SMPX mRNA (PMID 27188386)
- [NOG protein co-treated with the compound co-treated with dorsomorphin co-treated with 4-(5-benzo(1,3)dioxol-5-yl-4-pyridin-2-yl-1H-imidazol-2-yl)benzamide] results in increased expression of SMYD2 mRNA (PMID 27188386)
- [NOG protein co-treated with the compound co-treated with dorsomorphin co-treated with 4-(5-benzo(1,3)dioxol-5-yl-4-pyridin-2-yl-1H-imidazol-2-yl)benzamide] results in increased expression of SNAI2 mRNA (PMID 27188386)
- [NOG protein co-treated with the compound co-treated with dorsomorphin co-treated with 4-(5-benzo(1,3)dioxol-5-yl-4-pyridin-2-yl-1H-imidazol-2-yl)benzamide] results in increased expression of SNAP25 mRNA (PMID 27188386)
- [NOG protein co-treated with the compound co-treated with dorsomorphin co-treated with 4-(5-benzo(1,3)dioxol-5-yl-4-pyridin-2-yl-1H-imidazol-2-yl)benzamide] results in increased expression of SNCA mRNA (PMID 27188386)
- [NOG protein co-treated with the compound co-treated with dorsomorphin co-treated with 4-(5-benzo(1,3)dioxol-5-yl-4-pyridin-2-yl-1H-imidazol-2-yl)benzamide] results in increased expression of SNF8 mRNA (PMID 27188386)
- [NOG protein co-treated with the compound co-treated with dorsomorphin co-treated with 4-(5-benzo(1,3)dioxol-5-yl-4-pyridin-2-yl-1H-imidazol-2-yl)benzamide] results in increased expression of SNHG4 mRNA (PMID 27188386)
- [NOG protein co-treated with the compound co-treated with dorsomorphin co-treated with 4-(5-benzo(1,3)dioxol-5-yl-4-pyridin-2-yl-1H-imidazol-2-yl)benzamide] results in increased expression of SNX18 mRNA (PMID 27188386)
- [NOG protein co-treated with the compound co-treated with dorsomorphin co-treated with 4-(5-benzo(1,3)dioxol-5-yl-4-pyridin-2-yl-1H-imidazol-2-yl)benzamide] results in increased expression of SNX1 mRNA (PMID 27188386)
- [NOG protein co-treated with the compound co-treated with dorsomorphin co-treated with 4-(5-benzo(1,3)dioxol-5-yl-4-pyridin-2-yl-1H-imidazol-2-yl)benzamide] results in increased expression of SNX24 mRNA (PMID 27188386)
- [NOG protein co-treated with the compound co-treated with dorsomorphin co-treated with 4-(5-benzo(1,3)dioxol-5-yl-4-pyridin-2-yl-1H-imidazol-2-yl)benzamide] results in increased expression of SNX2 mRNA (PMID 27188386)
- [NOG protein co-treated with the compound co-treated with dorsomorphin co-treated with 4-(5-benzo(1,3)dioxol-5-yl-4-pyridin-2-yl-1H-imidazol-2-yl)benzamide] results in increased expression of SOAT1 mRNA (PMID 27188386)
- [NOG protein co-treated with the compound co-treated with dorsomorphin co-treated with 4-(5-benzo(1,3)dioxol-5-yl-4-pyridin-2-yl-1H-imidazol-2-yl)benzamide] results in increased expression of SORBS1 mRNA (PMID 27188386)
- [NOG protein co-treated with the compound co-treated with dorsomorphin co-treated with 4-(5-benzo(1,3)dioxol-5-yl-4-pyridin-2-yl-1H-imidazol-2-yl)benzamide] results in increased expression of SORCS3 mRNA (PMID 27188386)
- [NOG protein co-treated with the compound co-treated with dorsomorphin co-treated with 4-(5-benzo(1,3)dioxol-5-yl-4-pyridin-2-yl-1H-imidazol-2-yl)benzamide] results in increased expression of SOSTDC1 mRNA (PMID 27188386)

Compound: Valproic Acid (MeSH D014635)
